Pathway figure: Upper panel
Paper: Targeting abnormal DNA double strand break repair in cancer. Feyruz V. Rassool, et al. Cell Mol Life Sci. ;67(21):3699-3710. PMC3014093, F3
Text mining of the figure suggests these Homo sapiens genes: LIG1, XRCC1, WRN, XRCC4

Caption: Upper panel. In normal cells, alternative NHEJ pathway (Alt NHEJ) is a minor DSB repair pathway compared with DNA-PK-dependent NHEJ (Classic NHEJ). Lower panel. In cancer cells, the steady state levels of key DNA-PK-dependent NHEJ proteins are reduced whereas the steady state levels of key alternative NHEJ are increased. This results in increased activity of the Alt NHEJ pathway and reduced activity of the DNA-PK-dependent NHEJ (CNHEJ) pathway.
